ACBD3, acyl-CoA binding domain containing 3 (Macaca mulatta)

Lipid-related gene in the LIPID MAPS Proteome Database (LMP013693). Gene ID 699311. UniProt F6QTK2.

Alternate names: acyl-CoA binding domain containing 3; acyl-Coenzyme A binding domain containing 3;
Map Location: chromosome:1
Similarity: Contains ACB (acyl-CoA-binding) domain.
GO function: fatty-acyl-CoA binding (IEA)
GO process: transport (IEA)
GO component: Golgi apparatus (IEA); integral component of membrane (IEA)
Domains: Acyl-CoA-binding protein, ACBP; FERM/acyl-CoA-binding protein, 3-helical bundle; GOLD